Listeria monocytogenes 10403S: enzymatic reactions outside pathways, EC 1.1

Source: 10403s_RastCyc

Reactions:
- 3,4-dihydroxyphenylglycol + NAD+ <=> 3,4-dihydroxyphenylglycolaldehyde + NADH + H+ (EC 1.1.1.1; RXN-10911)
   enzyme: FIG033980: Alcohol dehydrogenase (EC 1.1.1.1), encoded by LMRG_00461, LMRG_00617
- NAD+ + galactitol-1-phosphate <=> H+ + NADH + L-tagatose-6-phosphate (EC 1.1.1.251; 1.1.1.251-RXN)
   enzyme: Galactitol-1-phosphate 5-dehydrogenase (EC 1.1.1.251), encoded by LMRG_02208, LMRG_00187, LMRG_02209
- a quinone [in] + sn-glycerol-3-phosphate [in] => a quinol [in] + dihydroxyacetone phosphate [in] (EC 1.1.5.3; RXN-9927; location: inner membrane (sensu Gram-negative Bacteria))
   enzyme: Aerobic glycerol-3-phosphate dehydrogenase (EC 1.1.5.3), encoded by LMRG_00743
- methionol + NAD+ <=> 3-methylthiopropanal + NADH + H+ (EC 1.1.1.1; RXN-7706)
   enzyme: FIG033980: Alcohol dehydrogenase (EC 1.1.1.1), encoded by LMRG_00617, LMRG_00461
- L-quinate + NAD(P)+ <=> 3-dehydroquinate + NAD(P)H + H+ (EC 1.1.1.282; RXN-7967)
   enzyme: FIG142847: Shikimate/quinate 5-dehydrogenase I beta (EC 1.1.1.282), encoded by LMRG_01596, LMRG_00171
- tyrosol + NAD+ <=> H+ + (4-hydroxyphenyl)acetaldehyde + NADH (EC 1.1.1.1; RXN3O-4113)
   enzyme: FIG033980: Alcohol dehydrogenase (EC 1.1.1.1), encoded by LMRG_00617, LMRG_00461
- glycolate + NAD+ <=> H+ + NADH + glyoxylate (EC 1.1.1.26; GLYCOLATE-REDUCTASE-RXN)
   enzyme: Glyoxylate reductase (EC 1.1.1.79) / Glyoxylate reductase (EC 1.1.1.26) / Hydroxypyruvate reductase (EC 1.1.1.81), encoded by LMRG_02329
- (+)-5-exo-hydroxycamphor + NAD+ <=> H+ + (+)-bornane-2,5-dione + NADH (EC 1.1.1.327; R542-RXN)
   enzyme: FIG033980: Alcohol dehydrogenase (EC 1.1.1.1), encoded by LMRG_00617, LMRG_00461
- formate + an oxidized unknown electron acceptor + H+ <=> CO2 + an reduced unknown electron acceptor (EC 1.1.99.33; RXN0-3281)
   enzyme: Formate dehydrogenase related protein, encoded by LMRG_02681
- a secondary alcohol + NAD+ <=> a ketone + NADH + H+ (EC 1.1.1.1; RXN-12448)
   enzyme: zinc-containing alcohol dehydrogenase, encoded by LMRG_02695
- an alcohol + NADP+ <=> an aldehyde + NADPH + H+ (EC 1.1.1.2; ALCOHOL-DEHYDROGENASE-NADPORNOP+-RXN)
   enzyme: zinc-containing alcohol dehydrogenase, encoded by LMRG_02695
- 5-hydroxytryptophol + NAD+ <=> 5-hydroxyindole acetaldehyde + NADH + H+ (EC 1.1.1.1; RXN-10781)
   enzyme: FIG033980: Alcohol dehydrogenase (EC 1.1.1.1), encoded by LMRG_00461, LMRG_00617
- a primary alcohol + NAD+ <=> an aldehyde + NADH + H+ (EC 1.1.1.1; ALCOHOL-DEHYDROG-GENERIC-RXN)
   enzyme: FIG033980: Alcohol dehydrogenase (EC 1.1.1.1), encoded by LMRG_00461, LMRG_00617
   enzyme: zinc-dependent alcohol dehydrogenase, encoded by LMRG_02695; evidence: computational
- glycolate + NADP+ <=> H+ + NADPH + glyoxylate (EC 1.1.1.79; GLYOXYLATE-REDUCTASE-NADP+-RXN)
   enzyme: Glyoxylate reductase (EC 1.1.1.79) / Glyoxylate reductase (EC 1.1.1.26) / Hydroxypyruvate reductase (EC 1.1.1.81), encoded by LMRG_02329
- 6-phospho D-gluconate + NAD+ <=> D-ribulose 5-phosphate + CO2 + NADH (EC 1.1.1; RXN-3341)
   enzyme: 6-phosphogluconate dehydrogenase, decarboxylating (EC 1.1.1.44), encoded by LMRG_00828
- 2 H+ [in] + a menaquinone + formate [out] => a menaquinol + H+ [out] + CO2 [out] (EC 1.1.5.6; FORMATEDEHYDROG-RXN; location: inner membrane (sensu Gram-negative Bacteria))
   enzyme: formate dehydrogenase, encoded by LMRG_02683
- D-threo-isocitrate + NADP+ <=> oxalosuccinate + NADPH + H+ (EC 1.1.1; RXN-9951)
   enzyme: FIG000600: Isocitrate dehydrogenase [NADP] (EC 1.1.1.42), encoded by LMRG_01401
- histidinol + 2 NAD+ + H2O <=> L-histidine + 2 NADH + 3 H+ (EC 1.1.1.23; RXN-8001)
   enzyme: Histidinol dehydrogenase (EC 1.1.1.23), encoded by LMRG_00249
- D-glycerate + NAD+ <=> H+ + tartronate semialdehyde + NADH (EC 1.1.1; RXN0-5289)
   enzyme: FIG133229: 2-hydroxy-3-oxopropionate reductase (EC 1.1.1.60), encoded by LMRG_02105
- an electron-transfer quinone + sn-glycerol-3-phosphate [in] => an electron-transfer quinol + dihydroxyacetone phosphate [in] (EC 1.1.5.3; RXN0-5260; location: inner membrane (sensu Gram-negative Bacteria))
   enzyme: Aerobic glycerol-3-phosphate dehydrogenase (EC 1.1.5.3), encoded by LMRG_00743
- sn-glycerol-3-phosphate + ubiquinone-8 <=> ubiquinol-8 + dihydroxyacetone phosphate (EC 1.1.5.3; GLYC3PDEHYDROG-RXN)
   enzyme: Aerobic glycerol-3-phosphate dehydrogenase (EC 1.1.5.3), encoded by LMRG_00743
- 2-methylbutanol + NAD+ <=> H+ + 2-methylbutanal + NADH (EC 1.1.1.1; RXN-7694)
   enzyme: FIG033980: Alcohol dehydrogenase (EC 1.1.1.1), encoded by LMRG_00461, LMRG_00617
- D-glycerate + NADP+ <=> H+ + hydroxypyruvate + NADPH (EC 1.1.1.81; RXN0-300)
   enzyme: Glyoxylate reductase (EC 1.1.1.79) / Glyoxylate reductase (EC 1.1.1.26) / Hydroxypyruvate reductase (EC 1.1.1.81), encoded by LMRG_02329
- 3-methylbutanol + NAD+ <=> H+ + 3-methylbutanal + NADH (EC 1.1.1.1; RXN-7693)
   enzyme: FIG033980: Alcohol dehydrogenase (EC 1.1.1.1), encoded by LMRG_00461, LMRG_00617
- a sugar alcohol + NAD(P)+ <=> an aldose + NAD(P)H + H+ (EC 1.1.1.21; ALDEHYDE-REDUCTASE-RXN)
   enzyme: aldehyde reductase, encoded by LMRG_00236; evidence: computational, PMID 20543070
- 3-methoxy-4-hydroxyphenylglycol + NAD+ <=> 3-methoxy-4-hydroxyphenylglycolaldehyde + NADH + H+ (EC 1.1.1.1; RXN-10915)
   enzyme: FIG033980: Alcohol dehydrogenase (EC 1.1.1.1), encoded by LMRG_00461, LMRG_00617
- a cis-delta5-3-hydroxyC24:1-[acp] + NADP+ <=> a cis-delta5-3-oxo-C24:1-[acp] + NADPH + H+ (EC 1.1.1.100; RXN1G-72)
   enzyme: 3-oxoacyl-[acyl-carrier protein] reductase paralog (EC 1.1.1.100) in cluster with unspecified monosaccharide transporter, encoded by LMRG_00846
   enzyme: FIG003633: 3-oxoacyl-[acyl-carrier protein] reductase (EC 1.1.1.100), encoded by LMRG_00954
- a cis-delta17-3-hydroxyC36:1-[acp] + NADP+ <=> a cis-delta17-3-oxo-C36:1-[acp] + NADPH + H+ (EC 1.1.1.100; RXN1G-881)
   enzyme: FIG003633: 3-oxoacyl-[acyl-carrier protein] reductase (EC 1.1.1.100), encoded by LMRG_00954
   enzyme: 3-oxoacyl-[acyl-carrier protein] reductase paralog (EC 1.1.1.100) in cluster with unspecified monosaccharide transporter, encoded by LMRG_00846
- a (3R)-3-hydroxybehenoyl-[acp] + NADP+ <=> a 3-oxo-behenoyl-[acp] + NADPH + H+ (EC 1.1.1.100; RXN1G-469)
   enzyme: 3-oxoacyl-[acyl-carrier protein] reductase paralog (EC 1.1.1.100) in cluster with unspecified monosaccharide transporter, encoded by LMRG_00846
   enzyme: FIG003633: 3-oxoacyl-[acyl-carrier protein] reductase (EC 1.1.1.100), encoded by LMRG_00954
- a cis-delta11-3-hydroxyC30:1-[acp] + NADP+ <=> a cis-delta11-3-oxo-C30:1-[acp] + NADPH + H+ (EC 1.1.1.100; RXN1G-163)
   enzyme: 3-oxoacyl-[acyl-carrier protein] reductase paralog (EC 1.1.1.100) in cluster with unspecified monosaccharide transporter, encoded by LMRG_00846
   enzyme: FIG003633: 3-oxoacyl-[acyl-carrier protein] reductase (EC 1.1.1.100), encoded by LMRG_00954
- a cis-delta9-3-hydroxyC28:1-[acp] + NADP+ <=> a cis-delta9-3-oxo-C28:1-[acp] + NADPH + H+ (EC 1.1.1.100; RXN1G-240)
   enzyme: 3-oxoacyl-[acyl-carrier protein] reductase paralog (EC 1.1.1.100) in cluster with unspecified monosaccharide transporter, encoded by LMRG_00846
   enzyme: FIG003633: 3-oxoacyl-[acyl-carrier protein] reductase (EC 1.1.1.100), encoded by LMRG_00954
- a cis,cis-delta17,35-3-hydroxyC54:2-[acp] + NADP+ <=> a cis,cis-delta17,35-3-oxo-C54:2-[acp] + NADPH + H+ (EC 1.1.1.100; RXN1G-184)
   enzyme: 3-oxoacyl-[acyl-carrier protein] reductase paralog (EC 1.1.1.100) in cluster with unspecified monosaccharide transporter, encoded by LMRG_00846
   enzyme: FIG003633: 3-oxoacyl-[acyl-carrier protein] reductase (EC 1.1.1.100), encoded by LMRG_00954
- a cis,cis-delta21,39-3-hydroxyC58:2-[acp] + NADP+ <=> a cis,cis-delta21,39-3-oxo-C58:2-[acp] + NADPH + H+ (EC 1.1.1.100; RXN1G-617)
   enzyme: 3-oxoacyl-[acyl-carrier protein] reductase paralog (EC 1.1.1.100) in cluster with unspecified monosaccharide transporter, encoded by LMRG_00846
   enzyme: FIG003633: 3-oxoacyl-[acyl-carrier protein] reductase (EC 1.1.1.100), encoded by LMRG_00954
- a cis-delta19-3-hydroxyC38:1-[acp] + NADP+ <=> a cis-delta19-3-oxo-C38:1-[acp] + NADPH + H+ (EC 1.1.1.100; RXN1G-1053)
   enzyme: FIG003633: 3-oxoacyl-[acyl-carrier protein] reductase (EC 1.1.1.100), encoded by LMRG_00954
   enzyme: 3-oxoacyl-[acyl-carrier protein] reductase paralog (EC 1.1.1.100) in cluster with unspecified monosaccharide transporter, encoded by LMRG_00846
- a cis,cis-delta9,21-3-hydroxyC40:2-[acp] + NADP+ <=> a cis,cis-delta9,21-3-oxo-C40:2-[acp] + NADPH + H+ (EC 1.1.1.100; RXN1G-252)
   enzyme: FIG003633: 3-oxoacyl-[acyl-carrier protein] reductase (EC 1.1.1.100), encoded by LMRG_00954
   enzyme: 3-oxoacyl-[acyl-carrier protein] reductase paralog (EC 1.1.1.100) in cluster with unspecified monosaccharide transporter, encoded by LMRG_00846
- a cis,cis-delta5,17-3-hydroxyC36:2[acp] + NADP+ <=> a cis,cis-delta5,17-3-oxo-C36:2-[acp] + NADPH + H+ (EC 1.1.1.100; RXN1G-408)
   enzyme: 3-oxoacyl-[acyl-carrier protein] reductase paralog (EC 1.1.1.100) in cluster with unspecified monosaccharide transporter, encoded by LMRG_00846
   enzyme: FIG003633: 3-oxoacyl-[acyl-carrier protein] reductase (EC 1.1.1.100), encoded by LMRG_00954
- a cis-delta21-3-hydroxyC40:1-[acp] + NADP+ <=> a cis-delta21-3-oxo-C40:1-[acp] + NADPH + H+ (EC 1.1.1.100; RXN1G-287)
   enzyme: 3-oxoacyl-[acyl-carrier protein] reductase paralog (EC 1.1.1.100) in cluster with unspecified monosaccharide transporter, encoded by LMRG_00846
   enzyme: FIG003633: 3-oxoacyl-[acyl-carrier protein] reductase (EC 1.1.1.100), encoded by LMRG_00954
- a cis,cis-delta11,23-3-hydroxyC42:2-[acp] + NADP+ <=> a cis,cis-delta11,23-3-oxo-C42:2-[acp] + NADPH + H+ (EC 1.1.1.100; RXN1G-637)
   enzyme: 3-oxoacyl-[acyl-carrier protein] reductase paralog (EC 1.1.1.100) in cluster with unspecified monosaccharide transporter, encoded by LMRG_00846
   enzyme: FIG003633: 3-oxoacyl-[acyl-carrier protein] reductase (EC 1.1.1.100), encoded by LMRG_00954
- a cis,cis-delta5,23-3-hydroxyC42:2-[acp] + NADP+ <=> a cis,cis-delta5,23-3-oxo-C42:2-[acp] + NADPH + H+ (EC 1.1.1.100; RXN1G-182)
   enzyme: 3-oxoacyl-[acyl-carrier protein] reductase paralog (EC 1.1.1.100) in cluster with unspecified monosaccharide transporter, encoded by LMRG_00846
   enzyme: FIG003633: 3-oxoacyl-[acyl-carrier protein] reductase (EC 1.1.1.100), encoded by LMRG_00954
- a (3R)-3-hydroxypetroselinoyl-[acp] + NADP+ <=> a 3-oxo-petroselinoyl-[acp] + NADPH + H+ (EC 1.1.1.100; RXN-9552)
   enzyme: 3-oxoacyl-[acyl-carrier protein] reductase paralog (EC 1.1.1.100) in cluster with unspecified monosaccharide transporter, encoded by LMRG_00846
   enzyme: FIG003633: 3-oxoacyl-[acyl-carrier protein] reductase (EC 1.1.1.100), encoded by LMRG_00954
- a cis-delta15-3-hydroxyC34:1-[acp] + NADP+ <=> a cis-delta15-3-oxo-C34:1-[acp] + NADPH + H+ (EC 1.1.1.100; RXN1G-358)
   enzyme: FIG003633: 3-oxoacyl-[acyl-carrier protein] reductase (EC 1.1.1.100), encoded by LMRG_00954
   enzyme: 3-oxoacyl-[acyl-carrier protein] reductase paralog (EC 1.1.1.100) in cluster with unspecified monosaccharide transporter, encoded by LMRG_00846
- a cis,cis-delta7,19-3-hydroxyC38:2-[acp] + NADP+ <=> a cis,cis-delta7,19-3-oxo-C38:2-[acp] + NADPH + H+ (EC 1.1.1.100; RXN1G-262)
   enzyme: FIG003633: 3-oxoacyl-[acyl-carrier protein] reductase (EC 1.1.1.100), encoded by LMRG_00954
   enzyme: 3-oxoacyl-[acyl-carrier protein] reductase paralog (EC 1.1.1.100) in cluster with unspecified monosaccharide transporter, encoded by LMRG_00846
- a cis,cis-delta7,25-3-hydroxyC44:2-[acp] + NADP+ <=> a cis,cis-delta7,25-3-oxo-C44:2-[acp] + NADPH + H+ (EC 1.1.1.100; RXN1G-384)
   enzyme: 3-oxoacyl-[acyl-carrier protein] reductase paralog (EC 1.1.1.100) in cluster with unspecified monosaccharide transporter, encoded by LMRG_00846
   enzyme: FIG003633: 3-oxoacyl-[acyl-carrier protein] reductase (EC 1.1.1.100), encoded by LMRG_00954
- a cis,cis-delta11,29-3-hydroxy C48:2-[acp] + NADP+ <=> a cis,cis-delta11,29-3-oxo-C48:2-[acp] + NADPH + H+ (EC 1.1.1.100; RXN1G-853)
   enzyme: 3-oxoacyl-[acyl-carrier protein] reductase paralog (EC 1.1.1.100) in cluster with unspecified monosaccharide transporter, encoded by LMRG_00846
   enzyme: FIG003633: 3-oxoacyl-[acyl-carrier protein] reductase (EC 1.1.1.100), encoded by LMRG_00954
- a cis,cis-delta17,29-3-hydroxyC48:2-[acp] + NADP+ <=> a cis,cis-delta17,29-3-oxo-C48:2-[acp] + NADPH + H+ (EC 1.1.1.100; RXN1G-717)
   enzyme: FIG003633: 3-oxoacyl-[acyl-carrier protein] reductase (EC 1.1.1.100), encoded by LMRG_00954
   enzyme: 3-oxoacyl-[acyl-carrier protein] reductase paralog (EC 1.1.1.100) in cluster with unspecified monosaccharide transporter, encoded by LMRG_00846
- a cis-delta7-3-hydroxyC26:1-[acp] + NADP+ <=> a cis-delta7-3-oxo-C26:1-[acp] + NADPH + H+ (EC 1.1.1.100; RXN1G-364)
   enzyme: FIG003633: 3-oxoacyl-[acyl-carrier protein] reductase (EC 1.1.1.100), encoded by LMRG_00954
   enzyme: 3-oxoacyl-[acyl-carrier protein] reductase paralog (EC 1.1.1.100) in cluster with unspecified monosaccharide transporter, encoded by LMRG_00846
- a cis,cis-delta15,33-3-hydroxy C52:2-[acp] + NADP+ <=> a cis,cis-delta15,33-3-oxo-C52:2-[acp] + NADPH + H+ (EC 1.1.1.100; RXN1G-1247)
   enzyme: FIG003633: 3-oxoacyl-[acyl-carrier protein] reductase (EC 1.1.1.100), encoded by LMRG_00954
   enzyme: 3-oxoacyl-[acyl-carrier protein] reductase paralog (EC 1.1.1.100) in cluster with unspecified monosaccharide transporter, encoded by LMRG_00846
- a cis,cis-delta19,31-3-hydroxyC50:2-[acp] + NADP+ <=> a cis,cis-delta19,31-3-oxo-C50:2-[acp] + NADPH + H+ (EC 1.1.1.100; RXN1G-951)
   enzyme: 3-oxoacyl-[acyl-carrier protein] reductase paralog (EC 1.1.1.100) in cluster with unspecified monosaccharide transporter, encoded by LMRG_00846
   enzyme: FIG003633: 3-oxoacyl-[acyl-carrier protein] reductase (EC 1.1.1.100), encoded by LMRG_00954
- a cis,cis-delta9,27-3-hydroxyC46:2-[acp] + NADP+ <=> a cis,cis-delta9,27-3-oxo-C46:2-[acp] + NADPH + H+ (EC 1.1.1.100; RXN1G-613)
   enzyme: FIG003633: 3-oxoacyl-[acyl-carrier protein] reductase (EC 1.1.1.100), encoded by LMRG_00954
   enzyme: 3-oxoacyl-[acyl-carrier protein] reductase paralog (EC 1.1.1.100) in cluster with unspecified monosaccharide transporter, encoded by LMRG_00846
- a cis,cis-delta19,37-3-hydroxy-C56:2-[acp] + NADP+ <=> a cis,cis-delta19,37-3-oxo-C56:2-[acp] + NADPH + H+ (EC 1.1.1.100; RXN1G-409)
   enzyme: FIG003633: 3-oxoacyl-[acyl-carrier protein] reductase (EC 1.1.1.100), encoded by LMRG_00954
   enzyme: 3-oxoacyl-[acyl-carrier protein] reductase paralog (EC 1.1.1.100) in cluster with unspecified monosaccharide transporter, encoded by LMRG_00846
- a cis,cis-delta13,31-3-hydroxy C50:2-[acp] + NADP+ <=> a cis,cis-delta13,31-3-oxo-C50:2-[acp] + NADPH + H+ (EC 1.1.1.100; RXN1G-1050)
   enzyme: FIG003633: 3-oxoacyl-[acyl-carrier protein] reductase (EC 1.1.1.100), encoded by LMRG_00954
   enzyme: 3-oxoacyl-[acyl-carrier protein] reductase paralog (EC 1.1.1.100) in cluster with unspecified monosaccharide transporter, encoded by LMRG_00846
- a cis,cis-delta15,27-3-hydroxyC46:2-[acp] + NADP+ <=> a cis,cis-delta15,27-3-oxo-C46:2-[acp] + NADPH + H+ (EC 1.1.1.100; RXN1G-481)
   enzyme: 3-oxoacyl-[acyl-carrier protein] reductase paralog (EC 1.1.1.100) in cluster with unspecified monosaccharide transporter, encoded by LMRG_00846
   enzyme: FIG003633: 3-oxoacyl-[acyl-carrier protein] reductase (EC 1.1.1.100), encoded by LMRG_00954
- NADPH + a 3-oxo-behenoyl-[acp] <=> a (3R)-3-hydroxybehenoyl-[acp] + NADP+ (EC 1.1.1.100; RXN1G-157)
   enzyme: 3-oxoacyl-[acyl-carrier protein] reductase paralog (EC 1.1.1.100) in cluster with unspecified monosaccharide transporter, encoded by LMRG_00846
   enzyme: FIG003633: 3-oxoacyl-[acyl-carrier protein] reductase (EC 1.1.1.100), encoded by LMRG_00954
- a cis-delta13-3-hydroxyC32:1-[acp] + NADP+ <=> a cis-delta13-3-oxo-C32:1-[acp] + NADPH + H+ (EC 1.1.1.100; RXN1G-260)
   enzyme: 3-oxoacyl-[acyl-carrier protein] reductase paralog (EC 1.1.1.100) in cluster with unspecified monosaccharide transporter, encoded by LMRG_00846
   enzyme: FIG003633: 3-oxoacyl-[acyl-carrier protein] reductase (EC 1.1.1.100), encoded by LMRG_00954
- a cis,cis-delta13,25-3-hydroxyC44:2-[acp] + NADP+ <=> a cis,cis-delta13,25-3-oxo-C44:2-[acp] + NADPH + H+ (EC 1.1.1.100; RXN1G-203)
   enzyme: 3-oxoacyl-[acyl-carrier protein] reductase paralog (EC 1.1.1.100) in cluster with unspecified monosaccharide transporter, encoded by LMRG_00846
   enzyme: FIG003633: 3-oxoacyl-[acyl-carrier protein] reductase (EC 1.1.1.100), encoded by LMRG_00954
